Pathway: L-arginine biosynthesis
Organism: Moritella profunda

Class: Amino-acid biosynthesis

Sub-pathway: L-ornithine from N(2)-acetyl-L-ornithine (linear)
Step 1 of 1: Acetylornithine deacetylase, gene argE, UniProt Q9K4Z7, EC 3.5.1.16
  N(2)-acetyl-L-ornithine + H2O = L-ornithine + acetate [RHEA:15941]
  Cofactors: Zn(2+), Co(2+), glutathione
  Location: Cytoplasm
  Function: Catalyzes the hydrolysis of the amide bond of N(2)-acetylated L-amino acids. Cleaves the acetyl group from N-acetyl-L-ornithine to form L-ornithine, an intermediate in L-arginine biosynthesis pathway, and a branchpoint in the synthesis of polyamines.
  Evidence for the pathway: by sequence model

Sub-pathway: L-arginine from L-ornithine and carbamoyl phosphate
Step 1 of 3: Ornithine carbamoyltransferase, gene argF, UniProt Q9K4Z4, EC 2.1.3.3
  carbamoyl phosphate + L-ornithine = L-citrulline + phosphate + H(+) [RHEA:19513]
  Location: Cytoplasm
  Function: Reversibly catalyzes the transfer of the carbamoyl group from carbamoyl phosphate (CP) to the N(epsilon) atom of ornithine (ORN) to produce L-citrulline.
Step 2 of 3: Argininosuccinate synthase, gene argG, UniProt Q9K4Z3, EC 6.3.4.5
  L-citrulline + L-aspartate + ATP = 2-(N(omega)-L-arginino)succinate + AMP + diphosphate + H(+) [RHEA:10932]
  Location: Cytoplasm
  Evidence for the pathway: by sequence model
Step 3 of 3: Bifunctional protein ArgHA, gene argHA, UniProt Q9K3D7, EC 4.3.2.1, 2.3.1.1
  2-(N(omega)-L-arginino)succinate = fumarate + L-arginine [RHEA:24020]
  L-glutamate + acetyl-CoA = N-acetyl-L-glutamate + CoA + H(+) [RHEA:24292]
  Location: Cytoplasm

Sub-pathway: N(2)-acetyl-L-ornithine from L-glutamate
Step 1 of 4: Bifunctional protein ArgHA, gene argHA, UniProt Q9K3D7, EC 4.3.2.1, 2.3.1.1
  2-(N(omega)-L-arginino)succinate = fumarate + L-arginine [RHEA:24020]
  L-glutamate + acetyl-CoA = N-acetyl-L-glutamate + CoA + H(+) [RHEA:24292]
  Location: Cytoplasm
Step 2 of 4: Acetylglutamate kinase, gene argB, UniProt Q9K4Z5, EC 2.7.2.8
  N-acetyl-L-glutamate + ATP = N-acetyl-L-glutamyl 5-phosphate + ADP [RHEA:14629]
  Location: Cytoplasm
  Function: Catalyzes the ATP-dependent phosphorylation of N-acetyl-L-glutamate.
  Evidence for the pathway: by sequence model
Step 3 of 4: N-acetyl-gamma-glutamyl-phosphate reductase, gene argC, UniProt Q9K4Z6, EC 1.2.1.38
  N-acetyl-L-glutamate 5-semialdehyde + phosphate + NADP(+) = N-acetyl-L-glutamyl 5-phosphate + NADPH + H(+) [RHEA:21588]
  Location: Cytoplasm
  Function: Catalyzes the NADPH-dependent reduction of N-acetyl-5-glutamyl phosphate to yield N-acetyl-L-glutamate 5-semialdehyde.
  Evidence for the pathway: by sequence model
